4 hydroxyphenylacetate catabolism in Shigella sonnei Ss046
Subsystem of iSSON_1240, a genome-scale metabolic model of Shigella sonnei Ss046. It holds 9 reactions and 8 genes.

reaction | equation | compartment | EC | gene rule | PMID
HPA3MO: 4 hydroxyphenylacetate 3 monooxygenase nadh | 4-Hydroxyphenylacetate + H+ + Nicotinamide adenine dinucleotide - reduced + O2 -> 3-4-Dihydroxyphenylacetate + H2O + Nicotinamide adenine dinucleotide | cytosol | 1.14.14.9 | hpaC [SSON_4488] or hpaB [SSON_4489] | -
DHPDO: 3 4 dihydroxyphenylacetate 2 3 dioxygenase | 3-4-Dihydroxyphenylacetate + O2 -> 2-Hydroxy-5-carboxymethylmuconate-Semialdehyde + H+ | cytosol | 1.13.11.15 | hpaD [SSON_4497] | -
CMCMSAD: 4 carboxy 2 hydroxymuconate 6 semialdehyde dehydrogenase | 2-Hydroxy-5-carboxymethylmuconate-Semialdehyde + H2O + Nicotinamide adenine dinucleotide -> 5-Carboxymethyl-2-hydroxymuconate + 2 H+ + Nicotinamide adenine dinucleotide - reduced | cytosol | 1.1.1.312, 1.2.1.60 | hpaE [SSON_4498] | -
CMHMI: 5 carboxymethyl 2 hydroxymuconate delta isomerase | 5-Carboxymethyl-2-hydroxymuconate -> 5-Carboxy-2-oxohept-3-enedioate | cytosol | 5.3.3.10 | hpaF [SSON_4496] | -
OPTCCL: 5 carboxy 2 oxohept 3 enedioate decarboxylation | 5-Carboxy-2-oxohept-3-enedioate + H+ -> 2-Hydroxyhepta-2-4-dienedioate + CO2 | cytosol | - | hpaG [SSON_4499] | -
2HH24DDH: 2hh24dd hydratase | 2-Hydroxyhepta-2-4-dienedioate + H2O -> 4-Hydroxy-2-ketopimelate | cytosol | - | hpaH [SSON_4495] | -
4H2KPILY: 4h2kpi Lyase | 4-Hydroxy-2-ketopimelate -> Pyruvate + Succinic semialdehyde | cytosol | 4.1.2.52 | hpaI [SSON_4494] | -
4HOXPACMOF: 4 hydroxyphenylacetate 3 monooxygenase FADH2 | 4-Hydroxyphenylacetate + Flavin adenine dinucleotide reduced + O2 -> 3-4-Dihydroxyphenylacetate + Flavin adenine dinucleotide oxidized + H2O | cytosol | 1.14.14.9 | hpaB [SSON_4489] | -
FADRx_copy2: FAD reductase | Flavin adenine dinucleotide oxidized + H+ + Nicotinamide adenine dinucleotide - reduced -> Flavin adenine dinucleotide reduced + Nicotinamide adenine dinucleotide | cytosol | 1.5.1.37, 1.5.1.36, 1.5.1.45 | hpaC [SSON_4488] | -